Uncharacterized protein yghZ (yghZ, b3001, UniProt Q46851)

Organism: Escherichia coli K-12 MG1655
EC: 1.1.1.-, 1.1.1.2
General function: Energy production and conversion
Specific function: Specific function unknown

Reactions
Pyruvaldehyde + NADPH + Hydrogen ion <=> Hydroxyacetone + NADP
Hydrogen ion + Pyruvaldehyde + NADPH => Acetol + NADP

Metabolites
Glycerol 3-phosphate; Hydrogen ion; L-Glyceraldehyde 3-phosphate; NADP; NADPH; Pyruvaldehyde

Gene Ontology
Function: catalytic activity; oxidoreductase activity
Process: cation transport; establishment of localization; ion transport; metabolic process; monovalent inorganic cation transport; oxidation reduction; potassium ion transport; transmembrane transport; transport

References
PMID 9278503, PMID 16738553